Candidate Homo sapiens genes, from OCR of the figure and alias matching: MTOR, GAPDH, CD36, CAT, MPC1, MPC2

Caption: Schematic of basic metabolic pathways used in T cells. (Green) In oxidative phosphorylation (OXPHOS), the tricarboxylic acid (TCA) cycle reduces redox cofactors, nicotinamide adenine dinucleotide (NAD+) and flavin adenine dinucleotide (FAD), to generate NADH, FADH2 and CO2. NADH and FADH2 donate electrons to drive the electron transport chain (ETC). The ETC shuttles electrons through complexes I–IV, driving progressive export of protons into the intermembrane space of the mitochondria to establish a proton gradient, and terminating in the consumption of O2 and generation of H2O. The proton gradient (mitochondrial membrane potential) drives complex V [adenosine triphosphate (ATP) synthase] to generate ATP. The ETC can generate ROS, which can promote TCR signalling through NFAT and can trigger an antioxidant response through nuclear factor erythroid 2‐related factor 2 (Nrf2). (Orange) Upstream of FAO, short‐chain fatty acids diffuse across cellular membranes, but long‐chain fatty acids are actively taken up by the cell through transporters such as CD36 and fatty acid transport proteins (FATPs) and shuttled in the cytosol by fatty acid binding proteins (FABP). Long‐chain fatty acids are modified and imported into the mitochondrial matrix by Cpt1, CptII and CAT, where FAO takes place to generate acetyl‐CoA that can enter the TCA cycle. (Purple) In FAS, citrate is withdrawn from the TCA cycle to generate fatty acids and lipids for storage in the cytosol. (Red) In glutaminolysis, glutamine is taken up by the cell via the glutamine transporters, such as CD98, converted to glutamate and then α‐ketoglutarate, which can enter the TCA cycle. (Aqua) In glycolysis, extracellular glucose is taken up via glucose transporters, such as Glut1, and subsequently processed in the cytosol to yield ATP, NADH and pyruvate. Pyruvate can either be (1) transported into the mitochondrial matrix by the mitochondrial pyruvate transporters (MPC) 1 and 2, where the PDH complex converts it to acetyl‐CoA to fuel the TCA cycle and OXPHOS, or (2) diverted away from the mitochondria, converted to lactate by LDH and exported from the cell as lactic acid, in a pathway variant known as ‘aerobic glycolysis’. (Brown) The PPP diverts metabolic intermediates of glycolysis for the synthesis of NADPH and ribonucleotides. (Blue) One‐carbon metabolism uses glycine or serine, which can also be diverted from metabolic intermediates of glycolysis, for biosynthesis of nucleotides, lipids, NADPH, GSH and substrate for methylation reactions. (Black) Engagement of these metabolic pathways is controlled by reciprocal regulation of AMPK and mTOR. In addition, metabolic intermediates such as acetyl‐CoA can be used to control activation of proteins and acetylation of histones.
Paper: The clock is ticking: the impact of ageing on T cell metabolism. Kylie M Quinn, et al. Clin Transl Immunology. 2019;8(11):e01091. PMC6859487, F1
Pathway figure: Basic metabolic pathways used in T cells
